EC 1.17.98.1: bile-acid 7alpha-dehydroxylase (BRENDA)
Reaction: deoxycholate + FAD + H2O = cholate + FADH2
Class: Oxidoreductases > Acting on CH or CH2 groups > With other, known, physiological acceptors
Synonyms: EC 1.17.1.6